Increased Levels of Plasma Extracellular Heat-Shock Proteins 60 and 70 kDa Characterized Early-Onset Neonatal Sepsis
Increased Levels of Plasma Extracellular Heat-Shock Proteins 60 and 70 kDa Characterized Early-Onset Neonatal Sepsis. Arturo Alejandro Canul-Euan, et al. Front Pediatr. 2021;9:740274. PMC8660587, F3

Action model for the activation of eHsp and proinflammatory cytokines. (A) In healthy neonates at term, eHsp-27 modulates the expression of the protein inhibitor (Ikβ) reducing the activity of the nuclear factor-kappa β (NFkβ) pathway (, ), modulating the inflammatory response (, ), oxidative stress (), and action of matrix metalloproteinases-9 (MMP-9) (, ). (B) During the infections process, the inflammatory response is activated which reduces the expression of eHsp-27, increased the expression of eHsp-60, eHsp-70, and NFkβ and finally increases the secretion of IL-1β, TNFα, and MMP-9 (, , ).
